Pathway figure: The proposed mechanism (by Figdraw)
Paper: CRISPR/Cas9-Mediated Overexpression of HGF Potentiates Tarim Red Deer Antler MSCs into Osteogenic Differentiation. Yujiao Qi, et al. Int J Mol Sci. 2025 Sep;26(17). PMC12428296, F4
Text mining of the figure suggests these Homo sapiens genes: HGF, MTOR, GRB2, GAB1, RUNX2, COL1A1, MSC

Caption: Schematic illustration of the proposed mechanism (by Figdraw). Note: Figure 4 Schematic diagram of the HGF/c-Met signaling pathways involved in osteogenic differentiation. Binding of HGF to its receptor c-Met activates downstream PI3K/AKT/mTOR and MAPK pathways, thereby regulating the transcription of osteogenic differentiation genes (RUNX2, OSX, OCN, OPN, ALP, COL1A1). P indicates phosphorylation; arrows indicate activation. Gene/protein abbreviations (e.g., HGF: hepatocyte growth factor; c-Met: mesenchymal-epithelial transition factor; PI3K: phosphatidylinositol 3-kinase; Akt: protein kinase B; mTOR: mammalian target of rapamycin; ERK: extracellular signal-regulated kinase; MEK: MAPK/ERK kinase; RAF: rapidly accelerated fibrosarcoma) are described in the text
